AouR regulon
Bifidobacterium longum NCC2705, RegPrecise 3

Biological process: Arabinose oligosaccharide utilization
Regulator family: LacI
Regulator locus tag: BL0426
Regulog: AouR - Bifidobacteriaceae
Regulator type: Transcription factor
Size: 5 genes in 2 operons
Method: comparative genomics reconstruction; positions are relative to the first gene's start codon

Regulated operons:
- aouA-aouB-aouC-hypBA1. Sites: ATGCGAAAACTTTCGCAAAC at -381 (score 4.4); TTTTGCAAAAACTTCCATGT at -153 (score 3.8). Genes: aouA (BL0425): Arabinose oligosaccharide ABC transporter, sugar-binding protein; aouB (BL0424): Arabinose oligosaccharide ABC transporter, permease protein 1; aouC (BL0423): Arabinose oligosaccharide ABC transporter, permease component 2; hypBA1 (BL0422): Non-reducing end beta-L-arabinofuranosidase (EC 3.2.1.185).
- aouR. Site: GTTTGCGAAAGTTTTCGCAT at -124 (score 4.4). Genes: aouR (BL0426): Arabinose oligosaccharide utilization transcriptional regulator, LacI family.
